Male Fertility under Environmental Stress: Do Polyamines Act as Pollen Tube Growth Protectants?
Male Fertility under Environmental Stress: Do Polyamines Act as Pollen Tube Growth Protectants?. Iris Aloisi, et al. Int J Mol Sci. 2022 Feb;23(3):1874. PMC8836739, F2

Diagram illustrating some of the mechanisms regulated by PAs underlying Ca2+ and proton balance in pollen tube growth. It is supposed that the accumulation of both proton and Ca2+ ions, highlighted in the apex, depends on their influx through specific plasma membrane channels. Ion channels are under the control of other effectors; specifically, Ca2+ channels are regulated by receptors and small GTPases that mediate external signals. Ca2+ accumulation could hypothetically activate proton channels. Ca2+ levels are also controlled through another signaling pathway; the GTPase-receptor complex can activate the plasma membrane-associated phospholipase C (PLC) [], which in turn generates IP3. The latter can stimulate the opening of Ca2+ channels. The membrane receptor system most likely also activates the production of ROS through NAD(P)H oxidase; in turn, ROS can affect Ca2+ flux. The action of PAs could be implemented in two distinct ways: PAs could activate the efflux of Ca2+ in the subapical region, while PAs could contribute to ROS production through the PAO enzyme, thus causing an increase in Ca2+ influx. The diagram also shows how the activation of PLC can lead to an increase in Ca2+ as mediated by IP3 production. Among the membrane phospholipases, phospholipase D (PLD) [] should also be recalled because it is responsible for the production of phosphatidic acid, a chemical mediator during stressful conditions.
